RHEA:17837: 2-carboxy-D-arabinitol-1-phosphatase

Enzyme classification: EC 3.1.3.63, 2-carboxy-D-arabinitol-1-phosphatase
Equation: 2-carboxy-D-arabinitol 1-phosphate + H2O = 2-carboxy-D-arabinitol + phosphate
Left side:
- 2-carboxy-D-arabinitol 1-phosphate [2-carboxylato-D-arabinitol 1-phosphate(3−)]: CHEBI:58185; formula C6H10O10P, charge -3; SMILES O=C([O-])[C@@](O)(COP(=O)([O-])[O-])[C@H](O)[C@H](O)CO
- H2O [water]: CHEBI:15377; formula H2O, charge 0; SMILES O
Right side:
- 2-carboxy-D-arabinitol [2-carboxylato-D-arabinitol(1−)]: CHEBI:58008; formula C6H11O7, charge -1; SMILES O=C([O-])[C@@](O)(CO)[C@H](O)[C@H](O)CO
- phosphate [hydrogenphosphate]: CHEBI:43474; formula HO4P, charge -2; SMILES O=P([O-])([O-])O
Reaction SMILES (left to right): O=C([O-])[C@@](O)(COP(=O)([O-])[O-])[C@H](O)[C@H](O)CO.[H]O[H]>>O=C([O-])[C@@](O)(CO)[C@H](O)[C@H](O)CO.O=P([O-])([O-])O
Status: approved, chemically balanced.
Gene Ontology function: GO:0047538 2-carboxy-D-arabinitol-1-phosphatase activity
Cross-references: MetaCyc 2-CARBOXY-D-ARABINITOL-1-PHOSPHATASE-RXN; KEGG R04167

Enzymes curated in Swiss-Prot (2 proteins, 2 organisms):
- Triticum aestivum (Wheat): 2-carboxy-D-arabinitol-1-phosphatase (W5EP13; experimental; PMID:22132794)
- Arabidopsis thaliana (Mouse-ear cress): At5g22620, Probable 2-carboxy-D-arabinitol-1-phosphatase (Q9FNJ9)

Literature: PMID:8617728, PMID:3978121
